C17ORF99: pathway-derived functional interactions
Reactome functional interaction network. Organism: Homo sapiens.

- C17ORF99 is acted on by [expression control] POLR3A.